Curated chemical-gene interactions, Comparative Toxicogenomics Database
Organism: Oryctolagus cuniculus

Interactions in context:
- the compound inhibits the reaction [ABCG2 protein results in increased secretion of bisbenzimide ethoxide trihydrochloride] (PMID 27288731)

Compound: Methiocarb (MeSH D008714)
